GUCY2C (guanylate cyclase 2C (heat stable enterotoxin receptor))
Signalling relations curated in SPIKE. Organism: Homo sapiens.

- Member of: GUCY (family)
- Upstream: HNF4A regulates (effect not stated) GUCY2C by transcription regulation [Swenson 1999, PMID 10070050]
- Interacts with: PDZK1 [PMID 11950846]; NHERF4 (IP) [PMID 11950846]